Class V

Organism: Bacillus subtilis 168
Source: SubtiWiki functional category

Parent categories: Lifestyles > Sporulation > Sporulation proteins > Spore coat proteins

Genes and their functions:
- cotA (BSU_06300): resistance of the spore
   product: laccase, bilirubin oxidase
   EC: 1.3.3.5
   cofactors: Cu(I)
   localization: outer spore coat, more abundant at the mother cell-distal pole of the forespore, localization depends on cotE  [PMID 22171814, 19933362]
- cotB (BSU_36050): resistance of the spore
   product: spore coat protein (outer)
   modification: phosphorylated on serine residues by cotH [PMID 27185916]; maturation of CotB requires cotG [PMID 26953338]
   localization: outer spore coat, at the middle of the spore as a ring- or spiral-like structure, localization depends on cotE [PMID 22171814, 19933362]
- cotG (BSU_36070): control of spore permeability, resistance of the spore
   product: spore coat protein
   reaction: required for the maturation of cotB [PMID 26953338]
   modification: phosphorylated on Ser-15, Ser-39, and Thr-147 by cotH, phosphorylation does not take place at increased temperature [PMID 35254711, 27185916, 25115591]
   localization: outer spore coat, localization depends on cotE  [PMID 22171814]; assembly around the forming spore depends on cotH-mediated phosphorylation [PMID 35254711]; accumulation In the mother cell (non-phosphorylated cotG) [PMID 35254711]
- cotP (BSU_05550): resistance of the spore
   product: inner spore coat protein
   localization: inner spore coat, localization depends on safA  [PMID 22171814]
- cotQ (BSU_34520): protection of the spore
   product: spore coat protein
   cofactors: FAD (according to UniProt)
   localization: outer spore coat, localization depends on cotE  [PMID 22171814]
- cotS (BSU_30900): resistance of the spore
   product: spore coat protein
   localization: outer spore coat, localization depends on cotE  [PMID 22171814]
- cotW (BSU_11770): resistance of the spore
   product: spore crust protein (insoluble fraction)
   localization: spore crust, localization depends on cotX, cotY, and cotZ  [PMID 23202530]
- lipC (BSU_04110): spore germination
   product: spore coat phospholipase B
   reaction: cleaves the fatty acids at the sn-1 and sn-2 positions of phospholipids [PMID 20057119]
   localization: spore coat (basement), localization depends on spoIVA [PMID 22171814, 17220230, 20057119]
- oxdD (BSU_18670): protection of the spore
   product: oxalate decarboxylase
   EC: 4.1.1.2
   reaction: H+ + oxalate => CO2 + formate (according to UniProt)
   localization: inner spore coat, localization depends on safA [PMID 22171814]
- tgl (BSU_31270): introduction of crosslinks in the spore coat proteins gerQ and safA
   product: spore associated transglutaminase
   EC: 2.3.2.13
   reaction: cross-links safA to other spore coat proteins [PMID 29712873]; L-glutaminyl-[protein] + L-lysyl-[protein] => [protein]-L-lysyl-N6-5-L-glutamyl-[protein] + NH4+ (according to UniProt); temperature-dependent modification of the coat proteins such as gerQ (together with yabG) [PMID 16751597]
   localization: outer spore coat, localization depends on cotE [PMID 22171814]; inner spore coat and cortex, dependent on safA [PMID 29712873]
- yeeK (BSU_06850): protection of the spore
   product: spore coat protein
   localization: inner spore coat [PMID 19933362], assembles into the spore integument [PMID 19060142]; localization depends on cotE [PMID 22171814]
- yjqC (BSU_12490): protection of the spore
   product: spore coat protein
   localization: inner spore coat, localization depends on safA [PMID 20451384, 22171814]
- yjzB (BSU_11320): protection of the spore
   product: spore coat protein
   localization: spore coat (basement), localization depends on spoIVA [PMID 22171814]
- ylbD (BSU_14970): protection of the spore
   product: spore coat protein
   localization: outer spore coat, localization depends on cotE [PMID 22171814]
- ymaG (BSU_17310): protection of the spore
   product: spore coat protein
   localization: inner spore coat  [PMID 22171814, 19933362]; localization depends on safA  [PMID 22171814]
- yppG (BSU_22250): protection of the spore
   product: spore coat protein
   localization: spore coat (basement), localization depends on spoIVA  [PMID 22171814]
- ytxO (BSU_30890): protection of the spore
   product: outer spore coat protein
   localization: outer spore coat  [PMID 19933362]; localization depends on cotE  [PMID 22171814]
- yxeE (BSU_39580): protection of the spore
   product: spore coat protein
   localization: inner spore coat  [PMID 19933362], localization depends on safA  [PMID 22171814]
